TVP38 (SGD:S000001796)
Organism: Saccharomyces cerevisiae S288C
Type: Gene Ontology causal activity model

Annotated activities:
- TVP38 acts in vesicle-mediated transport [PMID 17178117]
- TVP38 acts in mitotic spindle elongation [PMID 18194531]
- TVP38 has no recorded molecular function [GO_REF:0000015]
Other statements:
- TVP38 (located in Golgi membrane) [PMID 16107716]
- TVP38 (located in cytoplasm) [PMID 14562095]